Nid2: innate immunity interactions
Curated in InnateDB. Organism: Mus musculus.

Eed interacts with Nid2 (physical association). coimmunoprecipitation, stem cell, embryo, PMID 24457600; affinity chromatography technology, PMID 24457600